Vascular smooth muscle contraction (SBML model, repository biomodels-net/path2models)

Organism: Homo sapiens
Annotated as: KEGG hsa04270, GO:0014829

Model of “Vascular smooth muscle contraction” in “Homo sapiens (human)”
The vascular smooth muscle cell (VSMC) is a highly specialized cell whose principal function is contraction. On contraction, VSMCs shorten, thereby decreasing the diameter of a blood vessel to regulate the blood flow and pressure. The principal mechanisms that regulate the contractile state of VSMCs are changes in cytosolic Ca2+ concentration ([Ca2+]c). In response to vasoconstrictor stimuli, Ca2+ is mobilized from intracellular stores and/or the extracellular space to increase [Ca2+]c in VSMCs. The increase in [Ca2+]c, in turn, activates the Ca2+-CaM-MLCK pathway and stimulates MLC20 phosphorylation, leading to myosin-actin interactions and, hence, the development of contractile force. The sensitivity of contractile myofilaments or MLC20 phosphorylation to Ca2+ can be secondarily modulated by other signaling pathways. During receptor stimulation, the contractile force is greatly enhanced by the inhibition of myosin phosphatase. Rho/Rho kinase, PKC, and arachidonic acid have been proposed to play a pivotal role in this enhancement. The signaling events that mediate relaxation include the removal of a contractile agonist (passive relaxation) and activation of cyclic nucleotide-dependent signaling pathways in the continued presence of a contractile agonist (active relaxation). Active relaxation occurs through the inhibition of both Ca2+ mobilization and myofilament Ca2+ sensitivity in VSMCs.
Original Entry
KGML comment: “Creation date: May 13, 2010 13:25:47 +0900 (GMT+09:00)”
KGML version was: 0.71

Compartments: Vascular smooth muscle contraction (size 1)

Species
- Calcium signaling pathway: symbol qual_Calcium_signaling_pathway; KEGG hsa04020; GO:0019722. Original Kegg Entry Calcium signaling pathway - Homo sapiens (human)
- MYLK: symbol qual_MYLK; KEGG hsa:4638; KEGG hsa:85366; KEGG hsa:91807; GeneID 4638; GeneID 85366; GeneID 91807; OMIM:600922; OMIM:606566. Original Kegg Entry Description for “MYLK, AAT7, DKFZp686I10125, FLJ12216, KRP, MLCK, MLCK1, MLCK108, MLCK210, MSTP083, MYLK1, smMLCK”: myosin light chain kinase Description for “MYLK2, KMLC, MLCK, MLCK2, skMLCK”: myosin light chain kinase 2 (EC:2.7.11.18) Description for “MYLK3, MGC126319, MGC126320, MLCK, MLCK2, caMLCK”: myosin light chain kinase 3 (EC:2.7.11.18)
- MYL: symbol qual_MYL; KEGG hsa:10398; KEGG hsa:140465; KEGG hsa:4637; GeneID 10398; GeneID 140465; GeneID 4637; OMIM:609905; OMIM:609930. Original Kegg Entry Description for “MYL9, LC20, MGC3505, MLC-2C, MLC2, MRLC1, MYRL2”: myosin, light chain 9, regulatory Description for “MYL6B, MLC1SA”: myosin, light chain 6B, alkali, smooth muscle and non-muscle Description for “MYL6, ESMLC, LC17, LC17-GI, LC17-NM, LC17A, LC17B, MLC-3, MLC1SM, MLC3NM, MLC3SM”: myosin, light chain 6, alkali, smooth muscle and non-muscle
- PPP1: symbol qual_PPP1; KEGG hsa:4659; KEGG hsa:4660; KEGG hsa:5499; KEGG hsa:5500; KEGG hsa:5501; GeneID 4659; GeneID 4660; GeneID 5499. Original Kegg Entry Description for “PPP1R12A, M130, MBS, MGC133042, MYPT1”: protein phosphatase 1, regulatory subunit 12A Description for “PPP1R12B, FLJ40942, MGC131980, MGC87886, MYPT2, PP1bp55”: protein phosphatase 1, regulatory subunit 12B (EC:3.1.3.53) Description for “PPP1CA, MGC15877, MGC1674, PP-1A, PP1alpha, PPP1A”: protein phosphatase 1, catalytic subunit, alpha isozyme (EC:3.1.3.16) Description for “PPP1CB, MGC3672, PP-1B, PP1beta, PPP1CD”: protein phosphatase 1, catalytic subunit, beta isozyme (EC:3.1.3.16 3.1.3.53) Description for “PPP1CC, PP-1G, PPP1G”: protein phosphatase 1, cat
- ROCK: symbol qual_ROCK; KEGG hsa:6093; KEGG hsa:9475; GeneID 6093; GeneID 9475; OMIM:601702; OMIM:604002; Ensembl ENSG00000067900; Ensembl ENSG00000134318. Original Kegg Entry Description for “ROCK1, MGC131603, MGC43611, P160ROCK, PRO0435, ROCK-I”: Rho-associated, coiled-coil containing protein kinase 1 (EC:2.7.11.1) Description for “ROCK2, KIAA0619, ROCK-II”: Rho-associated, coiled-coil containing protein kinase 2 (EC:2.7.11.1)
- PRKC: symbol qual_PRKC; KEGG hsa:5578; KEGG hsa:5579; KEGG hsa:5580; KEGG hsa:5581; KEGG hsa:5582; KEGG hsa:5583; KEGG hsa:5588; GeneID 5578. Original Kegg Entry Description for “PRKCA, AAG6, MGC129900, MGC129901, PKC-alpha, PKCA, PRKACA”: protein kinase C, alpha Description for “PRKCB, MGC41878, PKC-beta, PKCB, PRKCB1, PRKCB2”: protein kinase C, beta Description for “PRKCD, MAY1, MGC49908, PKCD, nPKC-delta”: protein kinase C, delta Description for “PRKCE, MGC125656, MGC125657, PKCE, nPKC-epsilon”: protein kinase C, epsilon (EC:2.7.11.13) Description for “PRKCG, MGC57564, PKC-gamma, PKCC, PKCG, SCA14”: protein kinase C, gamma (EC:2.7.11.13) Description for “PRKCH, MGC26269, MGC5363, PKC-L, PKCL, PRKCL, nPKC-eta”: protein kinase C, e
- RHOA: symbol qual_RHOA; KEGG hsa:387; GeneID 387; OMIM:165390; Ensembl ENSG00000067560; UniProt P61586 RHOA; UniProt Q9BVT0; hgnc HGNC:667. Original Kegg Entry Description for “RHOA, ARH12, ARHA, RHO12, RHOH12”: ras homolog gene family, member A
- ARHGEF1: symbol qual_ARHGEF1; KEGG hsa:23365; KEGG hsa:9138; KEGG hsa:9826; GeneID 23365; GeneID 9138; GeneID 9826; OMIM:604763; OMIM:601855. Original Kegg Entry Description for “ARHGEF12, DKFZp686O2372, KIAA0382, LARG, PRO2792”: Rho guanine nucleotide exchange factor (GEF) 12 Description for “ARHGEF1, GEF1, LBCL2, LSC, P115-RHOGEF, SUB1.5”: Rho guanine nucleotide exchange factor (GEF) 1 Description for “ARHGEF11, DKFZp667F1223, GTRAP48, KIAA0380, PDZ-RHOGEF”: Rho guanine nucleotide exchange factor (GEF) 11
- ACT: symbol qual_ACT; KEGG hsa:59; KEGG hsa:72; GeneID 59; GeneID 72; OMIM:102620; OMIM:102545; Ensembl ENSG00000107796; Ensembl ENSG00000163017. Original Kegg Entry Description for “ACTA2, AAT6, ACTSA, MYMY5”: actin, alpha 2, smooth muscle, aorta Description for “ACTG2, ACT, ACTA3, ACTE, ACTL3, ACTSG”: actin, gamma 2, smooth muscle, enteric
- ADRA1: symbol qual_ADRA1; KEGG hsa:146; KEGG hsa:147; KEGG hsa:148; GeneID 146; GeneID 147; GeneID 148; OMIM:104219; OMIM:104220. Original Kegg Entry Description for “ADRA1D, ADRA1, ADRA1A, ADRA1R, ALPHA1, DAR, dJ779E11.2”: adrenergic, alpha-1D-, receptor Description for “ADRA1B, ADRA1, ALPHA1BAR”: adrenergic, alpha-1B-, receptor Description for “ADRA1A, ADRA1C, ADRA1L1, ALPHA1AAR”: adrenergic, alpha-1A-, receptor
- GNA: symbol qual_GNA; KEGG hsa:2767; KEGG hsa:2776; GeneID 2767; GeneID 2776; OMIM:139313; OMIM:600998; Ensembl ENSG00000088256; Ensembl ENSG00000156052. Original Kegg Entry Description for “GNA11, GNA-11”: guanine nucleotide binding protein (G protein), alpha 11 (Gq class) Description for “GNAQ, G-ALPHA-q, GAQ”: guanine nucleotide binding protein (G protein), q polypeptide
- GNA1: symbol qual_GNA1; KEGG hsa:10672; KEGG hsa:2768; GeneID 10672; GeneID 2768; OMIM:604406; OMIM:604394; Ensembl ENSG00000120063; Ensembl ENSG00000146535. Original Kegg Entry Description for “GNA13, G13, MGC46138”: guanine nucleotide binding protein (G protein), alpha 13 Description for “GNA12, MGC104623, MGC99644, NNX3, RMP, gep”: guanine nucleotide binding protein (G protein) alpha 12
- PLCB: symbol qual_PLCB; KEGG hsa:23236; KEGG hsa:5330; KEGG hsa:5331; KEGG hsa:5332; GeneID 23236; GeneID 5330; GeneID 5331; GeneID 5332. Original Kegg Entry Description for “PLCB1, EIEE12, FLJ45792, PI-PLC, PLC-154, PLC-I, PLC154, PLCB1A, PLCB1B”: phospholipase C, beta 1 (phosphoinositide-specific) (EC:3.1.4.11) Description for “PLCB2, FLJ38135”: phospholipase C, beta 2 (EC:3.1.4.11) Description for “PLCB3, FLJ37084”: phospholipase C, beta 3 (phosphatidylinositol-specific) (EC:3.1.4.11) Description for “PLCB4, FLJ16169, PI-PLC”: phospholipase C, beta 4 (EC:3.1.4.11)
- Ins(1,4,5)P3: symbol qual_Ins145P3; KEGG C01245; CHEBI:16595. Original Kegg Entry Ins(1,4,5)P3 All given names: D-myo-Inositol 1,4,5-trisphosphate 1D-myo-Inositol 1,4,5-trisphosphate Inositol 1,4,5-trisphosphate Ins(1,4,5)P3 Formula: C6H15O15P3
- Diglyceride: symbol qual_Diglyceride; KEGG C00165; CHEBI:18035. Original Kegg Entry Diglyceride All given names: Diacylglycerol Diglyceride Formula: C5H6O5R2
- ITPR: symbol qual_ITPR; KEGG hsa:3708; KEGG hsa:3709; KEGG hsa:3710; GeneID 3708; GeneID 3709; GeneID 3710; OMIM:147265; OMIM:600144. Original Kegg Entry Description for “ITPR1, DKFZp313E1334, DKFZp313N1434, INSP3R1, IP3R, IP3R1, SCA15, SCA16”: inositol 1,4,5-trisphosphate receptor, type 1 Description for “ITPR2, IP3R2”: inositol 1,4,5-trisphosphate receptor, type 2 Description for “ITPR3, FLJ36205, IP3R, IP3R3”: inositol 1,4,5-trisphosphate receptor, type 3
- Ca2+: symbol qual_Ca2; KEGG C00076; CHEBI:29108. Original Kegg Entry Calcium ion All given names: Calcium cation Ca2+ Calcium(2+) Calcium ion Formula: Ca
- CALM: symbol qual_CALM; KEGG hsa:163688; KEGG hsa:51806; KEGG hsa:801; KEGG hsa:805; KEGG hsa:808; KEGG hsa:810; GeneID 163688; GeneID 51806. Original Kegg Entry Description for “CALML6, CAGLP”: calmodulin-like 6 Description for “CALML5, CLSP”: calmodulin-like 5 Description for “CALM1, CALM2, CALM3, CALML2, CAMI, DD132, PHKD, caM”: calmodulin 1 (phosphorylase kinase, delta) (EC:2.7.11.19) Description for “CALM2, CALM1, CALM3, CAMII, FLJ99410, PHKD, PHKD2”: calmodulin 2 (phosphorylase kinase, delta) (EC:2.7.11.19) Description for “CALM3, CALM1, CALM2, PHKD, PHKD3”: calmodulin 3 (phosphorylase kinase, delta) (EC:2.7.11.19) Description for “CALML3, CLP”: calmodulin-like 3
- CACNA1: symbol qual_CACNA1; KEGG hsa:775; KEGG hsa:776; KEGG hsa:778; KEGG hsa:779; GeneID 775; GeneID 776; GeneID 778; GeneID 779. Original Kegg Entry Description for “CACNA1C, CACH2, CACN2, CACNL1A1, CCHL1A1, CaV1.2, MGC120730, TS”: calcium channel, voltage-dependent, L type, alpha 1C subunit Description for “CACNA1D, CACH3, CACN4, CACNL1A2, CCHL1A2, Cav1.3”: calcium channel, voltage-dependent, L type, alpha 1D subunit Description for “CACNA1F, AIED, COD3, COD4, CORDX, CORDX3, CSNB2, CSNB2A, CSNBX2, Cav1.4, JM8, JMC8, OA2”: calcium channel, voltage-dependent, L type, alpha 1F subunit Description for “CACNA1S, CACNL1A3, CCHL1A3, Cav1.1, HOKPP, HOKPP1, MHS5, TTPP1, hypoPP”: calcium channel, voltage-dependent, L type, alpha
- PPP1R14A: symbol qual_PPP1R14A; KEGG hsa:94274; GeneID 94274; OMIM:608153; Ensembl ENSG00000167641; UniProt Q96A00 PPP1R14A; hgnc HGNC:14871. Original Kegg Entry Description for “PPP1R14A, CPI-17, CPI17, PPP1INL”: protein phosphatase 1, regulatory (inhibitor) subunit 14A
- Arachidonic acid metabolism: symbol qual_Arachidonic_acid_metabolism; KEGG hsa00590; GO:0019369. Original Kegg Entry Arachidonic acid metabolism - Homo sapiens (human)
- Arachidonate: symbol qual_Arachidonate; KEGG C00219; CHEBI:15843. Original Kegg Entry cis-5,8,11,14-Eicosatetraenoic acid All given names: (5Z,8Z,11Z,14Z)-Icosatetraenoic acid Arachidonate Arachidonic acid cis-5,8,11,14-Eicosatetraenoic acid Formula: C20H32O2
- 20-HETE: symbol qual_SId_0HETE; KEGG C14748; CHEBI:34306. Original Kegg Entry 20-Hydroxy arachidonic acid All given names: 20-HETE (5Z,8Z,11Z,14Z)-20-Hydroxyicosa-5,8,11,14-tetraenoic acid 20-Hydroxyeicosatetraenoic acid 20-Hydroxyicosatetraenoic acid 20-Hydroxy arachidonic acid Formula: C20H32O3
- KCN: symbol qual_KCN; KEGG hsa:10242; KEGG hsa:157855; KEGG hsa:27094; KEGG hsa:27345; KEGG hsa:3778; KEGG hsa:3779; GeneID 10242; GeneID 157855. Original Kegg Entry Description for “KCNMB2, MGC22431”: potassium large conductance calcium-activated channel, subfamily M, beta member 2 Description for “KCNU1, KCNMC1, KCa5, KCa5.1, Kcnma3, Slo3”: potassium channel, subfamily U, member 1 Description for “KCNMB3, BKBETA3, HBETA3, KCNMB2, KCNMBL, SLOBETA3”: potassium large conductance calcium-activated channel, subfamily M beta member 3 Description for “KCNMB4”: potassium large conductance calcium-activated channel, subfamily M, beta member 4 Description for “KCNMA1, BKTM, DKFZp686K1437, KCa1.1, MGC71881, MaxiK, SAKCA, SLO, SLO-ALPHA, SLO1, bA
- CYP4A: symbol qual_CYP4A; KEGG hsa:1579; KEGG hsa:284541; GeneID 1579; GeneID 284541; OMIM:601310; Ensembl ENSG00000187048; Ensembl ENSG00000162365; UniProt Q02928 CYP4A11. Original Kegg Entry Description for “CYP4A11, CP4Y, CYP4A2, CYP4AII”: cytochrome P450, family 4, subfamily A, polypeptide 11 (EC:1.14.15.3) Description for “CYP4A22”: cytochrome P450, family 4, subfamily A, polypeptide 22 (EC:1.14.15.3)
- PLA2G10: symbol qual_PLA2G10; KEGG hsa:100137049; KEGG hsa:123745; KEGG hsa:26279; KEGG hsa:30814; KEGG hsa:391013; KEGG hsa:50487; KEGG hsa:5319; KEGG hsa:5320. Original Kegg Entry Description for “PLA2G4B, DKFZp686N12131, FLJ17693, FLJ42498, FLJ53173, HsT16992, cPLA2-beta”: phospholipase A2, group IVB (cytosolic) (EC:3.1.1.4) Description for “PLA2G4E, FLJ45651, MGC126633, MGC126661”: phospholipase A2, group IVE (EC:3.1.1.4) Description for “PLA2G2D, SPLASH, sPLA2S”: phospholipase A2, group IID (EC:3.1.1.4) Description for “PLA2G2E”: phospholipase A2, group IIE (EC:3.1.1.4) Description for “PLA2G2C”: phospholipase A2, group IIC (EC:3.1.1.4) Description for “PLA2G3, GIII-SPLA2, SPLA2III”: phospholipase A2, group III (EC:3.1.1.4) Description for “PLA2G1
- K+: symbol qual_K; KEGG C00238; CHEBI:29103. Original Kegg Entry Potassium ion All given names: Potassium cation K+ Potassium(1+) Potassium ion Formula: K
- CALD1: symbol qual_CALD1; KEGG hsa:800; GeneID 800; OMIM:114213; Ensembl ENSG00000122786; UniProt Q05682 CALD1; UniProt A8K0X1 CALD1; hgnc HGNC:1441. Original Kegg Entry Description for “CALD1, CDM, H-CAD, HCAD, L-CAD, LCAD, MGC21352, NAG22”: caldesmon 1
- BRAF: symbol qual_BRAF; KEGG hsa:369; KEGG hsa:5894; KEGG hsa:673; GeneID 369; GeneID 5894; GeneID 673; OMIM:311010; OMIM:164760. Original Kegg Entry Description for “ARAF, A-RAF, ARAF1, PKS2, RAFA1”: v-raf murine sarcoma 3611 viral oncogene homolog (EC:2.7.11.1) Description for “RAF1, CRAF, NS5, Raf-1, c-Raf”: v-raf-1 murine leukemia viral oncogene homolog 1 Description for “BRAF, B-RAF1, BRAF1, FLJ95109, MGC126806, MGC138284, NS7, RAFB1”: v-raf murine sarcoma viral oncogene homolog B1 (EC:2.7.11.1)
- MAP2K: symbol qual_MAP2K; KEGG hsa:5604; KEGG hsa:5605; GeneID 5604; GeneID 5605; OMIM:176872; OMIM:601263; Ensembl ENSG00000169032; Ensembl ENSG00000126934. Original Kegg Entry Description for “MAP2K1, MAPKK1, MEK1, MKK1, PRKMK1”: mitogen-activated protein kinase kinase 1 (EC:2.7.12.2) Description for “MAP2K2, FLJ26075, MAPKK2, MEK2, MKK2, PRKMK2”: mitogen-activated protein kinase kinase 2 (EC:2.7.12.2)
- MAPK: symbol qual_MAPK; KEGG hsa:5594; KEGG hsa:5595; GeneID 5594; GeneID 5595; OMIM:176948; OMIM:601795; Ensembl ENSG00000100030; Ensembl ENSG00000102882. Original Kegg Entry Description for “MAPK1, ERK, ERK2, ERT1, MAPK2, P42MAPK, PRKM1, PRKM2, p38, p40, p41, p41mapk”: mitogen-activated protein kinase 1 Description for “MAPK3, ERK-1, ERK1, ERT2, HS44KDAP, HUMKER1A, MGC20180, P44ERK1, P44MAPK, PRKM3, p44-ERK1, p44-MAPK”: mitogen-activated protein kinase 3
- ADORA2: symbol qual_ADORA2; KEGG hsa:135; KEGG hsa:136; GeneID 135; GeneID 136; OMIM:102776; OMIM:600446; Ensembl ENSG00000128271; Ensembl ENSG00000170425. Original Kegg Entry Description for “ADORA2A, ADORA2, RDC8, hA2aR”: adenosine A2a receptor Description for “ADORA2B, ADORA2”: adenosine A2b receptor
- NPR1: symbol qual_NPR1; KEGG hsa:4881; GeneID 4881; OMIM:108960; Ensembl ENSG00000169418; UniProt P16066 NPR1; hgnc HGNC:7943; EC 4.6.1.2. Original Kegg Entry Description for “NPR1, ANPRA, ANPa, GUC2A, GUCY2A, NPRA”: natriuretic peptide receptor A/guanylate cyclase A (atrionatriuretic peptide receptor A) (EC:4.6.1.2)
- ADCY: symbol qual_ADCY; KEGG hsa:107; KEGG hsa:108; KEGG hsa:109; KEGG hsa:111; KEGG hsa:112; KEGG hsa:113; KEGG hsa:114; KEGG hsa:115. Original Kegg Entry Description for “ADCY1, AC1”: adenylate cyclase 1 (brain) (EC:4.6.1.1) Description for “ADCY2, AC2, FLJ16822, FLJ45092, HBAC2, KIAA1060, MGC133314”: adenylate cyclase 2 (brain) (EC:4.6.1.1) Description for “ADCY3, AC3, KIAA0511”: adenylate cyclase 3 (EC:4.6.1.1) Description for “ADCY5, AC5”: adenylate cyclase 5 (EC:4.6.1.1) Description for “ADCY6, AC6, DKFZp779F075, KIAA0422”: adenylate cyclase 6 (EC:4.6.1.1) Description for “ADCY7, AC7, FLJ36387, KIAA0037”: adenylate cyclase 7 (EC:4.6.1.1) Description for “ADCY8, AC8, ADCY3, HBAC1”: adenylate cyclase 8 (brain) (EC:4.6.1.1)
- cAMP: symbol qual_cAMP; KEGG C00575; CHEBI:17489. Original Kegg Entry cAMP All given names: 3',5'-Cyclic AMP Cyclic adenylic acid Cyclic AMP Adenosine 3',5'-phosphate Adenosine 3',5'-cyclic phosphate cAMP Formula: C10H12N5O6P
- cGMP: symbol qual_cGMP; KEGG C00942; CHEBI:16356. Original Kegg Entry cGMP All given names: 3',5'-Cyclic GMP Guanosine 3',5'-cyclic monophosphate Guanosine 3',5'-cyclic phosphate Cyclic GMP cGMP Formula: C10H12N5O7P
- PRK: symbol qual_PRK; KEGG hsa:5566; KEGG hsa:5567; KEGG hsa:5568; KEGG hsa:5613; GeneID 5566; GeneID 5567; GeneID 5568; GeneID 5613. Original Kegg Entry Description for “PRKACA, MGC102831, MGC48865, PKACA”: protein kinase, cAMP-dependent, catalytic, alpha (EC:2.7.11.11) Description for “PRKACB, DKFZp781I2452, MGC41879, MGC9320, PKACB”: protein kinase, cAMP-dependent, catalytic, beta (EC:2.7.11.11) Description for “PRKACG, KAPG, PKACg”: protein kinase, cAMP-dependent, catalytic, gamma (EC:2.7.11.11) Description for “PRKX, PKX1”: protein kinase, X-linked (EC:2.7.11.1)
- PRKG1: symbol qual_PRKG1; KEGG hsa:5592; GeneID 5592; OMIM:176894; Ensembl ENSG00000185532; UniProt Q13976 PRKG1; hgnc HGNC:9414; EC 2.7.11.12. Original Kegg Entry Description for “PRKG1, 1, DKFZp686K042, FLJ36117, MGC71944, PKG, PRKG1B, PRKGR1B, cGK, cGK_1, cGK1, cGKI, cGKI-BETA, cGKI-alpha”: protein kinase, cGMP-dependent, type I (EC:2.7.11.12)
- GUCY1: symbol qual_GUCY1; KEGG hsa:2977; KEGG hsa:2982; KEGG hsa:2983; GeneID 2977; GeneID 2982; GeneID 2983; OMIM:601244; OMIM:139396. Original Kegg Entry Description for “GUCY1A2, GC-SA2, GUC1A2”: guanylate cyclase 1, soluble, alpha 2 (EC:4.6.1.2) Description for “GUCY1A3, GC-SA3, GUC1A3, GUCA3, GUCSA3, GUCY1A1”: guanylate cyclase 1, soluble, alpha 3 (EC:4.6.1.2) Description for “GUCY1B3, GC-S-beta-1, GC-SB3, GUC1B3, GUCB3, GUCSB3, GUCY1B1”: guanylate cyclase 1, soluble, beta 3 (EC:4.6.1.2)
- GNAS: symbol qual_GNAS; KEGG hsa:2778; GeneID 2778; OMIM:139320; Ensembl ENSG00000087460; UniProt P63092 GNAS; UniProt P84996 GNAS; UniProt O95467 GNAS; UniProt Q5JWF2 GNAS. Original Kegg Entry Description for “GNAS, AHO, C20orf45, GNAS1, GPSA, GSA, GSP, MGC33735, NESP, PHP1A, PHP1B, PHP1C, POH”: GNAS complex locus
- Adenosine: symbol qual_Adenosine; KEGG C00212; CHEBI:16335. Original Kegg Entry Adenosine Formula: C10H13N5O4
- PGI2: symbol qual_PGI2; KEGG C01312; CHEBI:15552. Original Kegg Entry Epoprostenol All given names: Prostaglandin I2 (5Z,13E)-(15S)-6,9alpha-Epoxy-11alpha,15-dihydroxyprosta-5,13-dienoate Prostacyclin PGI2 Epoprostenol Formula: C20H32O5
- Adrenomedullin: symbol qual_Adrenomedullin; KEGG C16127. Original Kegg Entry Adrenomedullin
- alpha-CGRP: symbol qual_alphaCGRP; KEGG C16125. Original Kegg Entry alpha-CGRP All given names: Calcitonin gene-related peptide 1 Calcitonin-related polypeptide alpha alpha-CGRP
- ANP: symbol qual_ANP; KEGG C16003. Original Kegg Entry ANP All given names: Atrial natriuretic peptide Atrial natruiretic factor ANP
- BNP: symbol qual_BNP; KEGG C16004. Original Kegg Entry BNP All given names: Brain natriuretic peptide BNP
- CNP: symbol qual_CNP; KEGG C16005. Original Kegg Entry CNP All given names: C-Type natriuretic peptide CNP
- Angiotonin: symbol qual_Angiotonin; KEGG C02135; CHEBI:2719. Original Kegg Entry Hypertensin All given names: Angiotensin II Angiotensin Angiotonin Hypertensin Formula: C50H71N13O12
- Arterenol: symbol qual_Arterenol; KEGG C00547; CHEBI:18357. Original Kegg Entry 4-[(1R)-2-Amino-1-hydroxyethyl]-1,2-benzenediol All given names: L-Noradrenaline Noradrenaline Norepinephrine Arterenol 4-[(1R)-2-Amino-1-hydroxyethyl]-1,2-benzenediol Formula: C8H11NO3
- Endothelin-1: symbol qual_Endothelin1; KEGG C16010; KEGG C16012; KEGG C16013. Original Kegg Entry Endothelin-1 Endothelin-2 Endothelin-3
- AVP: symbol qual_AVP; KEGG C13662; CHEBI:34543. Original Kegg Entry ADH All given names: Arg-vasopressin Argipressin 8-L-Arginine vasopressin AVP ADH Formula: C46H65N15O12S2
- 8,9-EET: symbol qual_SId_9EET; KEGG C14771; KEGG C14770; KEGG C14769; KEGG C14768. Original Kegg Entry (5Z,8Z,11Z)-14,15-Epoxyicosa-5.8.11-trienoic acid All given names: 14,15-EET (5Z,8Z,11Z)-14,15-Epoxyeicosa-5.8.11-trienoic acid (5Z,8Z,11Z)-14,15-Epoxyicosa-5.8.11-trienoic acid Formula: C20H32O3 (5Z,8Z,14Z)-11,12-Epoxyicosa-5,8,14-trienoic acid All given names: 11,12-EET (5Z,8Z,14Z)-11,12-Epoxyeicosa-5,8,14-trienoic acid (5Z,8Z,14Z)-11,12-Epoxyicosa-5,8,14-trienoic acid Formula: C20H32O3 (5Z,11Z,14Z)-8,9-Epoxyicosa-5,11,14-trienoic acid All given names: 8,9-EET (5Z,11Z,14Z)-8,9-Epoxyeicosa-5,11,14-trienoic acid (5Z,11Z,14Z)-8,9-Epoxyicosa-5,11,14-trienoic acid Formula: C20
- NPR2: symbol qual_NPR2; KEGG hsa:4882; GeneID 4882; OMIM:108961; Ensembl ENSG00000159899; UniProt P20594 NPR2; hgnc HGNC:7944; EC 4.6.1.2. Original Kegg Entry Description for “NPR2, AMDM, ANPRB, ANPb, GUC2B, GUCY2B, NPRB, NPRBi”: natriuretic peptide receptor B/guanylate cyclase B (atrionatriuretic peptide receptor B) (EC:4.6.1.2)
- AGTR1: symbol qual_AGTR1; KEGG hsa:185; GeneID 185; OMIM:106165; Ensembl ENSG00000144891; UniProt P30556 AGTR1; UniProt Q53YY0; hgnc HGNC:336. Original Kegg Entry Description for “AGTR1, AG2S, AGTR1A, AGTR1B, AT1, AT1B, AT1R, AT2R1, AT2R1A, AT2R1B, HAT1R”: angiotensin II receptor, type 1
- EDNRA: symbol qual_EDNRA; KEGG hsa:1909; GeneID 1909; OMIM:131243; Ensembl ENSG00000151617; UniProt P25101 EDNRA; hgnc HGNC:3179. Original Kegg Entry Description for “EDNRA, ETA, ETAR, ETRA”: endothelin receptor type A
- AVPR1: symbol qual_AVPR1; KEGG hsa:552; KEGG hsa:553; GeneID 552; GeneID 553; OMIM:600821; OMIM:600264; Ensembl ENSG00000166148; Ensembl ENSG00000198049. Original Kegg Entry Description for “AVPR1A, AVPR1”: arginine vasopressin receptor 1A Description for “AVPR1B, AVPR3”: arginine vasopressin receptor 1B
- PTGIR: symbol qual_PTGIR; KEGG hsa:5739; GeneID 5739; OMIM:600022; Ensembl ENSG00000160013; UniProt P43119 PTGIR; hgnc HGNC:9602. Original Kegg Entry Description for “PTGIR, IP, MGC102830, PRIPR”: prostaglandin I2 (prostacyclin) receptor (IP)
- RAMP3: symbol qual_RAMP3; KEGG hsa:10203; KEGG hsa:10266; KEGG hsa:10267; KEGG hsa:10268; GeneID 10203; GeneID 10266; GeneID 10267; GeneID 10268. Original Kegg Entry Description for “CALCRL, CGRPR, CRLR”: calcitonin receptor-like Description for “RAMP2”: receptor (G protein-coupled) activity modifying protein 2 Description for “RAMP1”: receptor (G protein-coupled) activity modifying protein 1 Description for “RAMP3”: receptor (G protein-coupled) activity modifying protein 3
- MYH11: symbol qual_MYH11; KEGG hsa:4629; GeneID 4629; OMIM:160745; Ensembl ENSG00000133392; UniProt P35749 MYH11; UniProt Q3MIV8 MYH11; UniProt Q3MNF0 MYH11; UniProt Q3MNF1 MYH11. Original Kegg Entry Description for “MYH11, AAT4, DKFZp686D10126, DKFZp686D19237, FAA4, FLJ35232, MGC126726, MGC32963, SMHC, SMMHC”: myosin, heavy chain 11, smooth muscle
- MRVI1: symbol qual_MRVI1; KEGG hsa:10335; GeneID 10335; OMIM:604673; Ensembl ENSG00000072952; UniProt Q9Y6F6 IRAG1; UniProt E9PQY6 IRAG1; UniProt B7Z9A3 IRAG1; UniProt F5H6A1 IRAG1. Original Kegg Entry Description for “MRVI1, IRAG, JAW1L”: murine retrovirus integration site 1 homolog
- undefined: symbol qual_undefined; KEGG hsa:10398; KEGG hsa:140465; KEGG hsa:4637; KEGG hsa:4629. Original Kegg Entry This species is a group, consisting of 2 components: MYL MYH11

Logical rules
- CALM: 
   inputs: Ca2+ (activates)
- MYLK: 
   inputs: CALM (activates)
- ADRA1: 
   inputs: Arterenol (activates)
- AGTR1: 
   inputs: Angiotonin (activates)
- EDNRA: 
   inputs: Endothelin-1 (activates)
- AVPR1: 
   inputs: AVP (activates)
- GNA: 
   inputs: ADRA1 (activates)
- GNA: 
   inputs: AGTR1 (activates)
- GNA: 
   inputs: EDNRA (activates)
- GNA: 
   inputs: AVPR1 (activates)
- PLA2G10: 
   inputs: GNA (activates)
- Arachidonate: 
   inputs: PLA2G10 (activates)
- PLCB: 
   inputs: GNA (activates)
- Ins(1,4,5)P3: 
   inputs: PLCB (activates)
- ITPR: 
   inputs: Ins(1,4,5)P3 (activates)
- Diglyceride: 
   inputs: PLCB (activates)
- PRKC: 
   inputs: Diglyceride (activates)
- BRAF: 
   inputs: PRKC (activates)
- GNA1: 
   inputs: ADRA1 (activates)
- GNA1: 
   inputs: AGTR1 (activates)
- GNA1: 
   inputs: EDNRA (activates)
- AVPR1: 
   inputs: GNA1 (activates)
- ARHGEF1: 
   inputs: GNA1 (activates)
- RHOA: 
   inputs: ARHGEF1 (activates)
- ROCK: 
   inputs: RHOA (activates)
- ADORA2: 
   inputs: Adenosine (activates)
- PTGIR: 
   inputs: PGI2 (activates)
- RAMP3: 
   inputs: alpha-CGRP (activates)
- RAMP3: 
   inputs: Adrenomedullin (activates)
- GNAS: 
   inputs: ADORA2 (activates)
- GNAS: 
   inputs: PTGIR (activates)
- GNAS: 
   inputs: RAMP3 (activates)
- ADCY: 
   inputs: GNAS (activates)
- cAMP: 
   inputs: ADCY (activates)
- PRK: 
   inputs: cAMP (activates)
- NPR1: 
   inputs: ANP (activates)
- NPR1: 
   inputs: BNP (activates)
- NPR2: 
   inputs: CNP (activates)
- GUCY1: 
   inputs: Ca2+ (activates)
- cGMP: 
   inputs: GUCY1 (activates)
- cGMP: 
   inputs: NPR1 (activates)
- PRKG1: 
   inputs: cGMP (activates)
- KCN: 
   inputs: PRKG1 (activates)
- KCN: 
   inputs: PRK (activates)
- PPP1: 
   inputs: PRKG1 (activates)
- PPP1: 
   inputs: PPP1R14A (inhibits)
- PPP1: 
   inputs: ROCK (inhibits)
- MYLK: 
   inputs: PRK (inhibits)
- ITPR: 
   inputs: PRK (inhibits)
- MYL: 
   inputs: MYLK (activates)
- MYL: 
   inputs: MYLK (activates)
- MAP2K: 
   inputs: BRAF (activates)
- MAPK: 
   inputs: MAP2K (activates)
- CALD1: 
   inputs: MAPK (activates)
- MYL: 
   inputs: PPP1 (inhibits)
- MYL: 
   inputs: PPP1 (inhibits)
- ACT: 
   inputs: undefined (regulates)
- ACT: 
   inputs: undefined (regulates)
- KCN: 
   inputs: 20-HETE (inhibits)
- MRVI1: 
   inputs: PRKG1 (activates)
- ITPR: 
   inputs: MRVI1 (inhibits)